Ortholog: FAD synthetase
KEGG ortholog K14656
Symbol: ribL
EC: 2.7.7.2

[Reactions catalysed]
* ATP + FMN <=> Diphosphate + FAD (R00161)

[Pathways]
* Riboflavin metabolism (map00740)
* Metabolic pathways (map01100)
* Biosynthesis of secondary metabolites (map01110)

[Functional classification]
* Enzymes > 2. Transferases > 2.7  Transferring phosphorus-containing groups > 2.7.7  Nucleotidyltransferases > 2.7.7.2  FAD synthase

[Cross-references]
* COG: COG0615
* GO: 0003919

[References]
* Mashhadi Z et al. Archaeal RibL: a new FAD synthetase that is air sensitive. Biochemistry 49:8748-55 (2010) PMID:20822113
